Text mining of the figure suggests these Homo sapiens genes: PEPC, MAL, RPE, PDC, CIT

Caption: Regulation of genes involved in central carbon metabolism. This image shows central carbon metabolic pathways, including the Calvin cycle, gluconeogenesis, glycolysis, pentose phosphate pathway, and the tricarboxylic acid cycle. The red plus sign indicates upregulation, the blue minus sign indicates downregulation, and the black sign indicates no significant difference. The front and back positions indicate the differential expression at day 5 and day 15, respectively. The regions in red and blue indicate the upregulation and downregulation of the overall pathway, respectively. Abbreviations for metabolites were shown in black. PEP, phosphoenolpyruvate; OAA, oxaloacetate; MAL, malate; Pyr, pyruvate; 3PG, 3-phosphoglycerate; 1,3-2PG, 3-phospho-glycerol phosphate; G-3-P, glyceraldehyde 3-phosphate; F-1,6-2P, fructose 1,6-bisphosphate; F-6-P, fructose 6-phosphate; G-6-P, glucose 6-phosphate; G-1-P, glucose 1-phosphate; UDP-Glc, UDP-glucose; 2PG, 2-phospho-glycerate; CIT, citrate; iCIT, isocitrate; α-KG, 2-oxo-glutarate; Suc-CoA, succinyl-CoA; SUC, succinate; FUM, fumarate. Abbreviations for enzymes were shown in gray. PEPC, phosphoenolpyruvate carboxylase; ME, malic enzyme (malate dehydrogenase); PGK, phosphoglycerate kinase; GAPDH, glyceraldehyde 3-phosphate dehydrogenase; FBA, fructose-bisphosphate aldolase; PBP, fructose-1,6-bisphosphatase; GPI, glucose-6-phosphate isomerase; PGM2, phosphoglucomutase; UGP, UTP-glucose-1-phosphate uridylyltransferase; TPS/TP, trehalose 6-phosphate synthase/phosphatase; TL, α,α-trehalase; HK, hexokinase; PFK, phosphofructokinase; PGM, 2,3-diphosphoglycerate-independent phosphoglycerate mutase; ENO, enolase; PK, pyruvate kinase; PDHC, pyruvate dehydrogenase complex; PDC, pyruvate decarboxylase; ALDH, aldehyde dehydrogenase; FUM, fumarate hydratase; GPD, glucose-6-phosphate 1-dehydrogenase; PGL, 6-phosphogluconolactonase; PGD, 6-phosphogluconate dehydrogenase; RPE, ribulose-phosphate 3-epimerase; RPI, ribose-5-phosphate isomerase; ACC, acetyl-CoA carboxylase; MAT, malonyltransferase; KAS, β-ketoacyl-ACP synthase; KAR, β-ketoacyl-ACP reductase; HAD, β-hydroxyoctanoyl-ACP-dehydrase; EAR, enoyl-ACP reductase; LACS, long-chain acyl-CoA synthetase; ACX, acyl-CoA oxidase. ACAT, acetyl-CoA C-acetyltransferase
Paper: Physiological and transcriptome analysis elucidates the metabolic mechanism of versatile Porphyridium purpureum under nitrogen deprivation for exopolysaccharides accumulation. Liang Ji, et al. Bioresour Bioprocess. 2021 Dec;8(1):73. PMC10991915, F4
Pathway figure: Physiological and transcriptome analysis elucidates the metabolic mechanism of versatile Porphyridium purpureum under nitrogen deprivation for exopolysaccharides accumulation
